Tirilazad (INN)
KEGG drug D08606

## Properties
- Formula: C38H52N6O2
- Exact mass: 624.4152
- Mol weight: 624.86

## Efficacy
- Cerebroprotective, Lipid peroxidation inhibitor

## Classification
- Anatomical Therapeutic Chemical (ATC) classification > N NERVOUS SYSTEM > N07 OTHER NERVOUS SYSTEM DRUGS > N07X OTHER NERVOUS SYSTEM DRUGS > N07XX Other nervous system drugs > N07XX01 Tirilazad

## Comment
- ATC code: N07XX01
- Chemical structure group: DG01007

## Cross-references
- CAS: 110101-66-1
- PubChem: 96025290
- LigandBox: D08606
